MNXR156598: EX M00117

Reaction: cis-tetradec-7-enoic acid [side 1] = cis-tetradec-7-enoic acid [side 2]
Mass and charge balanced. Transport between compartments.
Compounds:
- cis-tetradec-7-enoic acid (MNXM153529; chebi:53206), C14H26O2, charge 0, SMILES CCCCCC/C=C\CCCCCC(=O)O

The same reaction in each source database:
- BiGG EX_M00117_e (EX M00117): 7Z-Tetradecenoic Acid [model boundary] = 7Z-Tetradecenoic Acid [extracellular]
- BiGG HMR_0203 (HMR 0203): 7Z-Tetradecenoic Acid [cytosol] = 7Z-Tetradecenoic Acid [extracellular]
- VMH HMR_0203: 7Z-tetradecenoic acid [extracellular] => 7Z-tetradecenoic acid [cytosol]
- VMH HMR_9749: 7Z-tetradecenoic acid [lysosome] => 7Z-tetradecenoic acid [cytosol]
